Organism: Homo sapiens
Type: enzyme
EC: 3.1.3.95, 3.1.3.-, 3.1.3.36
Location: Membrane
General function: Involved in nucleotide binding
Specific function: Inositol 5-phosphatase which may be involved in distinct membrane trafficking and signal transduction pathways. May mediate the inhibitory effect of Rac1 on endocytosis.
Domains: Exo_endo_phos (PF03372), DUF1866 (PF08952), Syja_N (PF02383)

## Reactions
1-phosphatidyl-1D-myo-inositol 4,5-bisphosphate + Water = 1-phosphatidyl-1D-myo-inositol 4-phosphate + Phosphate (experimental data)
1-Phosphatidyl-D-myo-inositol 4,5-bisphosphate + Water = 1-Phosphatidyl-1D-myo-inositol 4-phosphate + Phosphate (experimental data; R04404)

## Associated metabolites
Phosphate; Water

## Pathways
Inositol phosphate metabolism (map00562); Phosphatidylinositol signaling system (map04070)

## Gene Ontology
Biological process: small molecule metabolic process; brain development; phosphatidylinositol phosphorylation; phosphatidylinositol biosynthetic process; phosphatidylinositol dephosphorylation; inositol phosphate dephosphorylation; intracellular distribution of mitochondria
Cellular component: cytosol; axon terminus; perinuclear region of cytoplasm; ruffle membrane; cytoplasmic microtubule; extrinsic to mitochondrial outer membrane
Function: hydrolase activity, acting on ester bonds; binding; catalytic activity; hydrolase activity; phosphoric ester hydrolase activity; phosphatase activity; nucleic acid binding; rna binding; inositol or phosphatidylinositol phosphatase activity; phosphatidylinositol bisphosphate phosphatase activity; phosphatidylinositol-4,5-bisphosphate 5-phosphatase activity
Molecular function: nucleotide binding; RNA binding; inositol-polyphosphate 5-phosphatase activity; phosphatidylinositol-4,5-bisphosphate 5-phosphatase activity
Process: metabolic process; cellular metabolic process; phosphorus metabolic process; phosphate metabolic process; dephosphorylation

## References
PMID 14574404, PMID 15489334, PMID 19690332, PMID 18083107, PMID 9205841, PMID 11084340, PMID 11498538

Protein: Synaptojanin-2 (gene SYNJ2, UniProt O15056, HMDBP01571, locus 6q25.3); also called Synaptic inositol-1,4,5-trisphosphate 5-phosphatase 2, Synaptic inositol 1,4,5-trisphosphate 5-phosphatase 2